EC 2.1.4.1, glycine amidinotransferase (SABIO-RK enzyme)
Other names: L-arginine:glycine amidinotransferase; arginine-glycine amidinotransferase; arginine-glycine transamidinase; glycine transamidinase
Class: Transferases > Transferring one-carbon groups > Amidinotransferases

Reactions measured:
- Glycine + L-Arginine <-> L-Ornithine + Guanidinoacetate
- L-Arginine + 4-Aminobutanoate <-> L-Ornithine + 4-Guanidinobutanoate